Caption: Models for proteolytic and allosteric activation of pro-HGF. The α-chain (tan) of inactive pro-HGF can mediate Met binding through a high affinity interaction site (Mα); however, it is not capable of signaling because the β-chain (green) resides in the pro-state with an exposed activation pocket (AP*) and an unoccupied Met binding site (Mβ*). Pro-HGF activation (top pathway) occurs upon proteolytic cleavage of the Arg494-Val495 peptide bond, resulting in insertion of the positively charged and hydrophobic N-terminal Val495 (blue triangle, white plus sign) into the β-chain activation pocket (AP) and rearrangement of the pseudoactive site for productive Met binding (Mβ). Met signaling requires HGF/Met dimerization by an as yet undetermined mechanism. In the case of peptide activators (bottom pathway), the N terminus of a peptide mimicking the β-chain N terminus (e.g. peptide V8) reversibly inserts into the β-chain activation pocket of pro-HGF and shifts the β-chain into an activated state capable of productive binding to Met. The peptide-bound form of pro-HGF is capable of Met signaling in the absence of proteolytic processing, presumably by a dimerization mechanism similar to that described above.
Paper: Allosteric Peptide Activators of Pro-Hepatocyte Growth Factor Stimulate Met Signaling. Kyle E. Landgraf, et al. J Biol Chem. 2010 Dec 17;285(51):40362-40372. PMC3001016, F6
Pathway figure: Models for proteolytic and allosteric activation of pro-HGF
